Reaction: Pelargonidin + NADP+ <-> H+ + NADPH + (-)-Epiafzelechin (SABIO-RK)

Arabidopsis thaliana: anthocyanidin reductase (EC 1.3.1.77), BAN (Q9SEV0). Source: Anthocyanidin reductases from Medicago truncatula and Arabidopsis thaliana (PMID 14725861).
  - Pelargonidin + NADP+ => H+ + NADPH + (-)-Epiafzelechin; inhibited by Unknown; rate law Noncompetitive with substrate inhibition; recombinant; pH 7, 55 °C; concentration(Pelargonidin) 0 to 0.0005 M, concentration(unknown compound) 0.5 mg/ml, Km(Pelargonidin) 5.28e-05 ± 3.9e-06 M, concentration(NADPH) 0.002 M
Medicago truncatula: anthocyanidin reductase (EC 1.3.1.77), MTR_4g092080 (Q84XT1). Source: Anthocyanidin reductases from Medicago truncatula and Arabidopsis thaliana (PMID 14725861).
  - NADP+ + Pelargonidin => (-)-Epiafzelechin + H+ + NADPH; rate law Michaelis-Menten; recombinant; pH 7, 45 °C; Km(Pelargonidin) 1.45e-05 M, concentration(Pelargonidin) 0 to 0.0005 M, concentration(unknown compound) 0.5 mg/ml, concentration(NADPH) 0.002 M